A lipid-related gene of Arabidopsis thaliana (LIPID MAPS Proteome Database).

EC Number: 2.3.1.15
Summary: Involved in cutin assembly. Is functionally redundant with GPAT4.
Catalytic Activity: Acyl-CoA + sn-glycerol 3-phosphate = CoA + 1- acyl-sn-glycerol 3-phosphate.
Function: Esterifies acyl-group from acyl-ACP to the sn-1 position of glycerol-3-phosphate, an essential step in glycerolipid biosynthesis. {ECO:0000250}.
Pathway: Phospholipid metabolism; CDP-diacylglycerol biosynthesis; CDP-diacylglycerol from sn-glycerol 3-phosphate: step 1/3.
Similarity: Belongs to the GPAT/DAPAT family. {ECO:0000305}.
Subcellular Location: Membrane {ECO:0000305}; Multi-pass membrane protein {ECO:0000305}.
KEGG pathways: Glycerolipid metabolism; Glycerophospholipid metabolism; Metabolic pathways
GO function: glycerol-3-phosphate 2-O-acyltransferase activity (IDA); glycerol-3-phosphate O-acyltransferase activity (IEA); phosphatase activity (IDA)
GO process: CDP-diacylglycerol biosynthetic process (IEA); cutin biosynthetic process (IMP); dephosphorylation (IDA)
GO component: endoplasmic reticulum (IDA); integral component of membrane (IEA)
Domains: Phospholipid/glycerol acyltransferase

This is GPAT8, bifunctional sn-glycerol-3-phosphate 2-O-acyltransferase/phosphatase (Arabidopsis thaliana).